methyl-Co(III)-[methylamine-specific corrinoid protein] (cpd42095) in ModelSEED biochemistry

Formed in:
- H+ + Methanamine + Co(I)-[methylamine-specific corrinoid protein] <=> NH3 + methyl-Co(III)-[methylamine-specific corrinoid protein] (rxn49739)
Consumed in:
- CoM + methyl-Co(III)-[methylamine-specific corrinoid protein] <=> H+ + Methyl CoM + Co(I)-[methylamine-specific corrinoid protein] (rxn49224)